Organism: Chlorobium chlorochromatii (strain CaD3)

Member: Cobyric acid synthase, gene cobQ (Cag_1012), UniProt Q3ARV1
  Function: Catalyzes amidations at positions B, D, E, and G on adenosylcobyrinic A,C-diamide. NH(2) groups are provided by glutamine, and one molecule of ATP is hydrogenolyzed for each amidation.
  Evidence for the pathway: by sequence model

Sub-pathway: adenosylcobalamin from cob(II)yrinate a,c-diamide
Step 7 of 7: Adenosylcobinamide-GDP ribazoletransferase, gene cobS (Cag_1057), UniProt Q3ARQ6, EC 2.7.8.26
  alpha-ribazole + adenosylcob(III)inamide-GDP = adenosylcob(III)alamin + GMP + H(+) [RHEA:16049]
  alpha-ribazole 5'-phosphate + adenosylcob(III)inamide-GDP = adenosylcob(III)alamin 5'-phosphate + GMP + H(+) [RHEA:23560]
  Cofactors: Mg(2+)
  Location: Cell inner membrane; Multi-pass membrane protein
  Evidence for the pathway: by sequence model

Pathway: adenosylcobalamin biosynthesis (cofactor biosynthesis) in Chlorobium chlorochromatii (strain CaD3).
